MNXR154300: Acyl-COA: diacylglycerol acyltransferase (14:0/20:5(5Z,8Z,11Z,14Z,17Z)/16:4(6Z,9Z,12Z,15Z))

Reaction: 1,2-Diacyl-sn-glycerol(14:0/20:5(5Z,8Z,11Z,14Z,17Z)) (MNXM1091508) + (6Z,9Z,12Z,15Z)-hexadecatetraenoyl-CoA (C16:4) (MNXM1093117) = Triacylglycerol (14:0/20:5(5Z,8Z,11Z,14Z,17Z)/16:4(6Z,9Z,12Z,15Z)) (MNXM1094165) + CoA (MNXM727276)
Not balanced or not checked.
Compounds:
- 1,2-Diacyl-sn-glycerol(14:0/20:5(5Z,8Z,11Z,14Z,17Z)) (MNXM1091508; biggM:12dgr140205n3)
- (6Z,9Z,12Z,15Z)-hexadecatetraenoyl-CoA (C16:4) (MNXM1093117; biggM:hd691215coa)
- Triacylglycerol (14:0/20:5(5Z,8Z,11Z,14Z,17Z)/16:4(6Z,9Z,12Z,15Z)) (MNXM1094165; biggM:tag140205n3164n1)
- CoA (MNXM727276; chebi:57287), C21H32N7O16P3S, charge -4, SMILES CC(C)(COP(=O)([O-])OP(=O)([O-])OC[C@H]1O[C@@H](N2C=NC3=C2N=CN=C3N)[C@H](O)[C@@H]1OP(=O)([O-])[O-])[C@@H](O)C(=O)NCCC(=O)NCCS

The same reaction in each source database:
- BiGG ACOADAGAT_MYRS_EPA_HDTTE_c (Acyl-COA: diacylglycerol acyltransferase (14:0/20:5(5Z,8Z,11Z,14Z,17Z)/16:4(6Z,9Z,12Z,15Z))): Coenzyme A + Triacylglycerol (14:0/20:5(5Z,8Z,11Z,14Z,17Z)/16:4(6Z,9Z,12Z,15Z)) = 1,2-Diacyl-sn-glycerol(14:0/20:5(5Z,8Z,11Z,14Z,17Z)) + (6Z,9Z,12Z,15Z)-hexadecatetraenoyl-CoA (C16:4)
